pathway: Glyoxylate and dicarboxylate metabolism

ModelSEED model template for human. Each reaction is followed by the functional roles that bring it into a model.

2 H2O2 => 2 H2O + O2 (rxn00006; conditional)
  requires: Catalase (EC 1.11.1.6) OR catalase (EC 1.11.1.6)
Tartrate => H2O + Oxaloacetate (rxn00245; conditional)
  requires: L(+)-tartrate dehydratase beta subunit (EC 4.2.1.32) OR L(+)-tartrate dehydratase alpha subunit (EC 4.2.1.32)
NAD + L-Malate <=> NADH + Oxaloacetate + H+ (rxn00248; conditional)
  requires: Malate dehydrogenase (EC 1.1.1.37), chloroplast precursor OR Malate dehydrogenase (EC 1.1.1.37), mitochondrial precursor OR Putative malate dehydrogenase (EC 1.1.1.37), similar to archaeal MJ1425 OR Malate dehydrogenase (EC 1.1.1.37) OR malate dehydrogenase (EC 1.1.1.37)
H2O + Acetyl-CoA + Oxaloacetate => CoA + H+ + Citrate (rxn00256; conditional)
  requires: Citrate synthase, mitochondrial precursor (EC 2.3.3.1) OR Citrate synthase (si) (EC 2.3.3.1)
2 Acetyl-CoA <=> CoA + Acetoacetyl-CoA (rxn00178; conditional)
  requires: 3-ketoacyl-CoA thiolase [isoleucine degradation] (EC 2.3.1.16) OR 3-ketoacyl-CoA thiolase (EC 2.3.1.16) OR Acetyl-CoA acetyltransferase (EC 2.3.1.9)
NADP + (R)-3-Hydroxybutanoyl-CoA <=> NADPH + H+ + Acetoacetyl-CoA (rxn01453; conditional)
  requires: Acetoacetyl-CoA reductase (EC 1.1.1.36) OR acetoacetyl-CoA reductase (EC 1.1.1.36)
4-Hydroxy-2-oxoglutarate <=> Pyruvate + Glyoxalate (rxn00328; conditional)
  requires: (2-dehydro-3-deoxyphosphogluconate aldolase (EC 4.1.2.14) AND 4-Hydroxy-2-oxoglutarate aldolase (EC 4.1.3.16)) OR 4-hydroxy-2-oxoglutarate aldolase (EC 4.1.3.16)
2 Glyoxalate + H+ => CO2 + Tartronate semialdehyde (rxn00010; conditional)
  requires: Glyoxylate carboligase (EC 4.1.1.47)
Hydroxypyruvate <=> Tartronate semialdehyde (rxn01015; conditional)
  requires: Hydroxypyruvate isomerase (EC 5.3.1.22)
NAD + Glycerate <=> NADH + H+ + Tartronate semialdehyde (rxn01280; conditional)
  requires: 2-hydroxy-3-oxopropionate reductase (EC 1.1.1.60)
NADP + Glycerate <=> NADPH + H+ + Tartronate semialdehyde (rxn01281; conditional)
  requires: 2-hydroxy-3-oxopropionate reductase (EC 1.1.1.60)
H2O + Acetyl-CoA + Glyoxalate => CoA + H+ + L-Malate (rxn00330; conditional)
  requires: Malate synthase (EC 2.3.3.9) OR Malate synthase G (EC 2.3.3.9)
NADP + Glycolate <=> NADPH + Glyoxalate + H+ (rxn00324; conditional)
  requires: (Glyoxylate reductase (EC 1.1.1.26) AND Hydroxypyruvate reductase (EC 1.1.1.81)) OR glyoxylate reductase (NADP+) (EC 1.1.1.79)
O2 + Glycolate => H2O2 + Glyoxalate (rxn00333; conditional)
  requires: Glycolate oxidase (EC 1.1.3.15) OR (Glycolate dehydrogenase (EC 1.1.99.14), subunit GlcD AND Predicted glycolate dehydrogenase, 2-subunit type (EC 1.1.99.14), iron-sulfur subunit GlcF) OR (S)-2-hydroxy-acid oxidase (EC 1.1.3.15)
H2O + O2 + Glyoxalate <=> H2O2 + H+ + Oxalate (rxn00325; conditional)
O2 + 2 H+ + Oxalate <=> 2 CO2 + H2O2 (rxn00204; conditional)
CO2 + 2-Hydroxy-3-oxoadipate <=> 2-Oxoglutarate + Glyoxalate + H+ (rxn00332; conditional)
NADP + CoA + Glyoxalate <=> NADPH + H+ + Oxalyl-CoA (rxn00326; conditional)
H+ + Oxalyl-CoA <=> CO2 + Formyl-CoA (rxn01395; conditional)
H2O + Formyl-CoA <=> CoA + Formate + H+ (rxn00372; conditional)
3-Oxalomalate <=> Oxaloacetate + Glyoxalate (rxn00334; conditional)
NAD + Glycolate <=> NADH + Glyoxalate + H+ (rxn00512; conditional)
  requires: (Glyoxylate reductase (EC 1.1.1.26) AND Hydroxypyruvate reductase (EC 1.1.1.81)) OR glyoxylate reductase (EC 1.1.1.26) OR glycerate dehydrogenase (EC 1.1.1.29)
Isocitrate <=> Succinate + Glyoxalate (rxn00336; conditional)
  requires: Isocitrate lyase (EC 4.1.3.1)
Glyoxalate + Propionyl-CoA <=> L-erythro-3-Methylmalyl-CoA (rxn00682; conditional)
  requires: malyl-CoA lyase (EC 4.1.3.24)
L-erythro-3-Methylmalyl-CoA <=> H2O + Mesaconyl-CoA (rxn03440; conditional)
ATP + Formate <=> ADP + Formyl phosphate (rxn00370; conditional)
NAD + Formate => NADH + CO2 (rxn00371; conditional)
  requires: Formate dehydrogenase N gamma subunit (EC 1.2.1.2) OR Formate dehydrogenase N alpha subunit (EC 1.2.1.2) OR Formate dehydrogenase N beta subunit (EC 1.2.1.2) OR Putative formate dehydrogenase oxidoreductase protein OR Formate dehydrogenase related protein OR Formate dehydrogenase O alpha subunit (EC 1.2.1.2) OR Formate dehydrogenase O gamma subunit (EC 1.2.1.2) OR Formate dehydrogenase O beta subunit (EC 1.2.1.2) OR Anaerobic dehydrogenases, typically selenocysteine-containing OR NAD-dependent formate dehydrogenase (EC 1.2.1.2) OR Formate dehydrogenase chain D (EC 1.2.1.2)
H2O + Formamide <=> NH3 + Formate (rxn00374; conditional)
H2O + N-Formyl-L-glutamate <=> L-Glutamate + Formate (rxn00375; conditional)
  requires: N-formylglutamate deformylase (EC 3.5.1.68) OR N-formylglutamate deformylase (EC 3.5.1.68) [alternative form]
ATP + NH3 + L-Glutamate => ADP + Phosphate + L-Glutamine + H+ (rxn00187; conditional)
  requires: Putative glutamine synthetase, Rickettsiales type (EC 6.3.1.2) OR Glutamine synthetase (EC 6.3.1.2) OR Glutamine synthetase, clostridia type (EC 6.3.1.2) OR Glutamine synthetase type III, GlnN (EC 6.3.1.2) OR Glutamine synthetase type I (EC 6.3.1.2) OR Glutamine synthetase type II, eukaryotic (EC 6.3.1.2)
H2O + N-Formyl-L-aspartate <=> L-Aspartate + Formate (rxn00376; conditional)
H2O + N-Formyl-L-methionine <=> Formate + L-Methionine (rxn00455; conditional)
L-methylmalonyl-CoA <=> Succinyl-CoA (rxn00602; conditional)
  requires: Methylmalonyl-CoA mutase (EC 5.4.99.2)
Succinyl-CoA + Oxalate <=> Succinate + Oxalyl-CoA (rxn01136; conditional)
ATP + CoA + Oxalate <=> PPi + AMP + Oxalyl-CoA (rxn01135; conditional)
H2O + 10-Formyltetrahydrofolate => Formate + H+ + Tetrahydrofolate (rxn00691; conditional)
  requires: Formyltetrahydrofolate deformylase (EC 3.5.1.10)
NAD + Glycine + Tetrahydrofolate <=> NADH + CO2 + NH3 + 5-10-Methylenetetrahydrofolate (rxn00908; conditional)
CoA + H+ + 3-Ethylmalate <=> H2O + Glyoxalate + Butyryl-CoA (rxn00876; conditional)
CoA + H+ + 3-Propylmalate <=> H2O + Glyoxalate + Pentanoyl-CoA (rxn02178; conditional)
D-threo-Isocitric acid <=> Succinate + Glyoxalate (rxn15045; gapfilling)
D-erythro-Isocitric acid <=> Succinate + Glyoxalate (rxn15046; gapfilling)
Malyl-CoA <=> Acetyl-CoA + Glyoxalate (rxn00331; conditional)
  requires: Malyl-CoA lyase (EC 4.1.3.24) OR malyl-CoA lyase (EC 4.1.3.24)
ATP + CoA + L-Malate <=> ADP + Phosphate + Malyl-CoA (rxn00934; conditional)
Citrate <=> H2O + cis-Aconitate (rxn00974; conditional)
  requires: Aconitate hydratase 2 (EC 4.2.1.3) OR (2-methylisocitrate dehydratase (EC 4.2.1.99) AND Aconitate hydratase (EC 4.2.1.3)) OR Aconitate hydratase large subunit (EC 4.2.1.3) OR Aconitate hydratase small subunit (EC 4.2.1.3)
Isocitrate <=> H2O + cis-Aconitate (rxn01388; conditional)
  requires: Aconitate hydratase 2 (EC 4.2.1.3) OR (2-methylisocitrate dehydratase (EC 4.2.1.99) AND Aconitate hydratase (EC 4.2.1.3)) OR Aconitate hydratase large subunit (EC 4.2.1.3) OR Aconitate hydratase small subunit (EC 4.2.1.3)
D-threo-Isocitric acid <=> H2O + cis-Aconitate (rxn15280; gapfilling)
D-erythro-Isocitric acid <=> H2O + cis-Aconitate (rxn15281; gapfilling)
NAD + 1,2-Ethanediol <=> NADH + H+ + Glycolaldehyde (rxn01305; conditional)
  requires: lactaldehyde reductase (EC 1.1.1.77)
H2O + NAD + Glycolaldehyde => NADH + 2 H+ + Glycolate (rxn00979; conditional)
  requires: Glycolaldehyde dehydrogenase (EC 1.2.1.21)
ATP + Propionyl-CoA + H2CO3 => ADP + Phosphate + H+ + D-methylmalonyl-CoA (rxn01355; conditional)
  requires: Propionyl-CoA carboxylase biotin-containing subunit (EC 6.4.1.3) OR Propionyl-CoA carboxylase carboxyl transferase subunit (EC 6.4.1.3)
L-methylmalonyl-CoA <=> D-methylmalonyl-CoA (rxn01996; conditional)
  requires: Methylmalonyl-CoA epimerase (EC 5.1.99.1)
H2O + N-Formylkynurenine <=> Formate + H+ + L-Kynurenine (rxn01437; conditional)
  requires: Kynurenine formamidase, bacterial (EC 3.5.1.9) OR Kynurenine formamidase (EC 3.5.1.9)
H2O + DMF <=> Formate + (CH3)2NH (rxn01817; conditional)
Tartrate <=> meso-Tartrate (rxn01848; conditional)
NAD + meso-Tartrate <=> NADH + H+ + Dihydroxyfumarate (rxn01846; conditional)
CO2 + Hydroxypyruvate <=> H+ + Dihydroxyfumarate (rxn01012; gapfilling)
H+ + Hydroxypyruvate <=> CO2 + Glycolaldehyde (rxn01014; conditional)
H2O + trans-2,3-Epoxysuccinate <=> meso-Tartrate (rxn01849; conditional)
NAD + meso-Tartrate <=> NADH + H+ + Oxaloglycolate (rxn01847; conditional)
  requires: (Tartrate decarboxylase (EC 4.1.1.73) AND D-malic enzyme (EC 1.1.1.83)) OR tartrate dehydrogenase (EC 1.1.1.93)
NAD + CO2 + Glycerate <=> NADH + 2 H+ + Oxaloglycolate (rxn01283; conditional)
  requires: oxaloglycolate reductase (decarboxylating) (EC 1.1.1.92)
(R)-3-Hydroxybutanoyl-CoA <=> H2O + Crotonyl-CoA (rxn02168; conditional)
  requires: 3-hydroxybutyryl-CoA dehydratase (EC 4.2.1.55)
NADP + Ethylmalonyl-CoA <=> NADPH + CO2 + Crotonyl-CoA (rxn16150; gapfilling)
O2 + D-Ribulose 1,5-bisphosphate <=> 2 H+ + 3-Phosphoglycerate + 2-Phosphoglycolate (rxn02251; conditional)
H2O + 2-Phosphoglycolate => Phosphate + Glycolate (rxn00980; conditional)
  requires: Phosphoglycolate phosphatase (EC 3.1.3.18)
NAD + Tartrate <=> NADH + H+ + Oxaloglycolate (rxn04143; conditional)
  requires: (Tartrate decarboxylase (EC 4.1.1.73) AND D-malic enzyme (EC 1.1.1.83)) OR tartrate dehydrogenase (EC 1.1.1.93)
NADP + CO2 + Glycerate <=> NADPH + 2 H+ + Oxaloglycolate (rxn01284; conditional)
  requires: oxaloglycolate reductase (decarboxylating) (EC 1.1.1.92)
H2O + N-Formyl-L-methionylaminoacyl-tRNA <=> Formate + L-Methionylaminoacyl-tRNA (rxn06631; conditional)
Formate + 2 Ferricytochrome b1 <=> CO2 + H+ + 2 Ferrocytochrome b1 (rxn11978; conditional)
Ethylmalonyl-CoA <=> (2R)-Ethylmalonyl-CoA (rxn16825; gapfilling)
(2R)-Ethylmalonyl-CoA <=> (2S)-Methylsuccinyl-CoA (rxn16151; gapfilling)
A + (2S)-Methylsuccinyl-CoA <=> Mesaconyl-CoA + AH2 (rxn16152; gapfilling)
H+ + Oxalate <=> CO2 + Formate (rxn00373; conditional)
H+ + Dihydroxyfumarate <=> CO2 + Tartronate semialdehyde (rxn02242; conditional)
Dihydroxyfumarate <=> Oxaloglycolate (rxn02243; gapfilling)
2 L-Glutamate + 2 Oxidizedferredoxin <=> 2-Oxoglutarate + L-Glutamine + 2 H+ + 2 Reducedferredoxin (rxn12822; conditional)
  requires: Ferredoxin-dependent glutamate synthase (EC 1.4.7.1)